SLP-related pathways reconstructed from the metagenome sequences of the ruminal microbiome
Dietary Energy Level Promotes Rumen Microbial Protein Synthesis by Improving the Energy Productivity of the Ruminal Microbiome. Zhongyan Lu, et al. Front Microbiol. 2019;10:847. PMC6479175, FIGURE 1

SLP-related pathways reconstructed from the metagenome sequences of the ruminal microbiome. (A) Glucose metabolism; (B) propanoate metabolism; (C) butanoate metabolism. The numbers in the boxes represent the EC numbers of pathway enzymes. The box in pink refers to the SLP enzymes. The box in blue refers to the electron transporter. The box in yellow refers to NADH oxidase during glucose fermentation. Light blue background indicates the key steps of the specific fermentation pathway. ThPP is the abbreviation of meso-5, 10, 15, 20-tetra (4-hydroxylphenyl) porphyrin. KO numbers and gene annotation of the enzymes are shown in .
